Nitric oxide - HcpR (SMP0564167)

Organism: Porphyromonas gingivalis
Category: Metabolite Pathway / Signaling

Description:
The nitric oxide (NO) effector pathway is a bacterial defense system that protects cells from the toxic effects of nitric oxide, a reactive nitrogen species produced by host immune responses or environmental sources. This pathway is regulated by HcpR, a transcriptional regulator that activates genes involved in nitrosative stress resistance. HcpR belongs to the Crp/Fnr family of transcription factors and is activated in response to elevated nitric oxide levels. Upon sensing NO, HcpR promotes the expression of genes that help detoxify NO and repair NO-induced cellular damage. Key genes in the HcpR regulog include: ytfE – Encodes a di-iron protein involved in iron-sulfur (Fe-S) cluster repair. Fe-S clusters are particularly sensitive to nitric oxide, and YtfE helps restore their function, which is critical for maintaining cellular respiration and redox balance under NO stress. hcp – Encodes the hybrid cluster protein, which can act as a nitric oxide reductase or electron carrier involved in NO detoxification. Hcp plays a central role in protecting the cell by reducing NO to less toxic nitrogen compounds.

Proteins:
cAMP-activated global transcriptional regulator CRP; Hydroxylamine reductase; Transcriptional regulator

Genes in the diagram:
crp, ytfE, hcp, hcpR

Compounds and other labels in the diagram:
Acceptor; Activator binding site; Ammonium; D-Glucose; Gluconeogenesis; Hydrogen; Hydrogen Ion; Hydroxylamine; L-Malic acid; Nitric oxide; operator; Promoter; Protein; Systemin; terminator; transcriptional regulator; Water

References:
PMID 6280141, PMID 6280140, PMID 9278503